Reaction: H2O + L-Octanoylcarnitine <-> L-Carnitine + Octanoate (SABIO-RK)
MetaNetX Reaction: MNXR129494

Rattus norvegicus: acylcarnitine hydrolase (EC 3.1.1.28). Source: Specificity of two different purified acylcarnitine hydrolases from rat liver, their identity with other carboxylesterases, and their possible function (PMID 4026306).
  - H2O + L-Octanoylcarnitine => L-Carnitine + Octanoate; tissue liver; rate law Michaelis-Menten; pH 8, 37 °C; Km(L-Octanoylcarnitine) 9.3e-05 M, Vmax 4e-05 mol s^-1 g^-1, concentration(L-Octanoylcarnitine) 4e-05 to 0.0002 M
  - H2O + L-Octanoylcarnitine => Octanoate + L-Carnitine; tissue liver; rate law Michaelis-Menten; pH 8, 37 °C; Vmax 0.0002567 mol s^-1 g^-1, concentration(L-Octanoylcarnitine) 0.0001 to 0.002 M, Km(L-Octanoylcarnitine) 0.00189 M
  - L-Octanoylcarnitine + H2O => L-Carnitine + Octanoate; tissue liver; rate law Michaelis-Menten; pH 8, 37 °C; Vmax 1.7e-06 mol s^-1 g^-1, Km(L-Octanoylcarnitine) 0.00014 M, concentration(L-Octanoylcarnitine) 0.0001 to 0.002 M
  - H2O + L-Octanoylcarnitine => L-Carnitine + Octanoate; tissue liver; inhibited by D-Octanoylcarnitine; rate law Noncompetitive inhibition; pH 8, 37 °C; concentration(D-Octanoylcarnitine) 0.004 M, Ki(D-Octanoylcarnitine) 0.006 M